EC 6.3.2.46: fumarate-(S)-2,3-diaminopropanoate ligase (BRENDA)
Reaction: ATP + fumarate + (S)-2,3-diaminopropanoate = AMP + diphosphate + N3-fumaroyl-(S)-2,3-diaminopropanoate
Class: Ligases > Forming carbon-nitrogen bonds > Acid—amino-acid ligases (peptide synthases)
Synonyms: DdaG, fumaroyl-2,3-diaminopropionate ligase
BRENDA pathways: dapdiamides biosynthesis
MetaCyc pathways: dapdiamides biosynthesis

Hollenhorst, M.A.; Clardy, J.; Walsh, C.T. The ATP-dependent amide ligases DdaG and DdaF assemble the fumaramoyl-dipeptide scaffold of the dapdiamide antibiotics (2009), Biochemistry, 48, 10467-10472.
Organisms: Pantoea agglomerans
Protein: ddaG (E2JA32)
Natural substrates and products: ATP + fumarate + (2S)-2,3-diaminopropionate -> AMP + diphosphate + (2E)-4-[(2-amino-2-carboxyethyl)amino]-4-oxobut-2-enoate (the enzyme is involved in biosynthesis of dapdiamide antibiotics (a family of fumaramoyl- and epoxysuccinamoyl-dipeptides, named for the presence of 2,3-diaminopropionate (DAP) and the two amide linkages of the antibiotic scaffold))
Substrates and products: ATP + fumaramate + (2S)-2,3-diaminopropionate -> ? (activity with fumaramate is about 15% of the activity compared to fumarate); ATP + fumarate + (2S)-2,3-diaminopropionate -> AMP + diphosphate + (2E)-4-[(2-amino-2-carboxyethyl)amino]-4-oxobut-2-enoate; ATP + succinate + (2S)-2,3-diaminopropionate -> ? (activity with succinate is less than 5% of the activity compared to fumarate); no activity with the half-amides fumaramate and succinamate succinamate, or with the two enantiomers of trans-epoxysuccinate
KM: 0.55 mM for fumarate (pH 8.0, 22°C); 20 mM for succinate (pH 8.0, 22°C)
kcat: 3.8 s-1 for succinate (pH 8.0, 22°C); 11.6 s-1 for fumarate (pH 8.0, 22°C)
kcat/KM: 0.19 mM-1 s-1 for succinate (pH 8.0, 22°C); 21 mM-1 s-1 for fumarate (pH 8.0, 22°C)
Function: physiological function (the enzyme is involved in biosynthesis of dapdiamide antibiotics (a family of fumaramoyl- and epoxysuccinamoyl-dipeptides, named for the presence of 2,3-diaminopropionate (DAP) and the two amide linkages of the antibiotic scaffold))
pH optimum: 8 (assay at)
Temperature optimum: 22 °C (assay at)
Cloning: expression in Escherichia coli
Names used: DdaG; fumaroyl-2,3-diaminopropionate ligase

Dawlaty, J.; Zhang, X.; Fischbach, M.A.; Clardy, J. Dapdiamides, tripeptide antibiotics formed by unconventional amide ligases (2010), J. Nat. Prod., 73, 441-446.
Organisms: Pantoea agglomerans
Protein: ddaG (E2JA32)